(3S)-hydroxy-(6Z,9Z,12Z,15Z)-octadecatetraenoyl-CoA + NAD(+) = 3-oxo-(6Z,9Z,12Z,15Z)-octadecatetraenoyl-CoA + NADH + H(+)
Rhea reaction RHEA:85131

Participants:
- (3S)-hydroxy-(6Z,9Z,12Z,15Z)-octadecatetraenoyl-CoA [(3S,6Z,9Z,12Z,15Z)-3-hydroxyoctadecatetraenoyl-CoA(4−)]: CHEBI:234230; formula C39H58N7O18P3S, charge -4; SMILES CC/C=C\C/C=C\C/C=C\C/C=C\CC[C@H](O)CC(=O)SCCNC(=O)CCNC(=O)[C@H](O)C(C)(C)COP(=O)([O-])OP(=O)([O-])OC[C@H]1O[C@@H](n2cnc3c(N)ncnc32)[C@H](O)[C@@H]1OP(=O)([O-])[O-]
- NAD(+) [NAD(1−)]: CHEBI:57540; formula C21H26N7O14P2, charge -1; SMILES NC(=O)c1ccc[n+]([C@@H]2O[C@H](COP(=O)([O-])OP(=O)([O-])OC[C@H]3O[C@@H](n4cnc5c(N)ncnc54)[C@H](O)[C@@H]3O)[C@@H](O)[C@H]2O)c1
- 3-oxo-(6Z,9Z,12Z,15Z)-octadecatetraenoyl-CoA [3-oxo-(6Z,9Z,12Z,15Z)-octadecatetraenoyl-CoA(4−)]: CHEBI:233746; formula C39H56N7O18P3S, charge -4; SMILES CC/C=C\C/C=C\C/C=C\C/C=C\CCC(=O)CC(=O)SCCNC(=O)CCNC(=O)[C@H](O)C(C)(C)COP(=O)([O-])OP(=O)([O-])OC[C@H]1O[C@@H](n2cnc3c(N)ncnc32)[C@H](O)[C@@H]1OP(=O)([O-])[O-]
- NADH [NADH(2−)]: CHEBI:57945; formula C21H27N7O14P2, charge -2; SMILES NC(=O)C1=CN([C@@H]2O[C@H](COP(=O)([O-])OP(=O)([O-])OC[C@H]3O[C@@H](n4cnc5c(N)ncnc54)[C@H](O)[C@@H]3O)[C@@H](O)[C@H]2O)C=CC1
- H(+) [hydron]: CHEBI:15378; formula H, charge 1; SMILES [H+]
Reaction SMILES (left to right): CC/C=C\C/C=C\C/C=C\C/C=C\CC[C@H](O)CC(=O)SCCNC(=O)CCNC(=O)[C@H](O)C(C)(C)COP(=O)([O-])OP(=O)([O-])OC[C@H]1O[C@@H](N2C=NC3=C2N=CN=C3N)[C@H](O)[C@@H]1OP(=O)([O-])[O-].NC(=O)C1=CC=C[N+]([C@@H]2O[C@H](COP(=O)([O-])OP(=O)([O-])OC[C@H]3O[C@@H](N4C=NC5=C4N=CN=C5N)[C@H](O)[C@@H]3O)[C@@H](O)[C@H]2O)=C1>>CC/C=C\C/C=C\C/C=C\C/C=C\CCC(=O)CC(=O)SCCNC(=O)CCNC(=O)[C@H](O)C(C)(C)COP(=O)([O-])OP(=O)([O-])OC[C@H]1O[C@@H](N2C=NC3=C2N=CN=C3N)[C@H](O)[C@@H]1OP(=O)([O-])[O-].NC(=O)C1=CN([C@@H]2O[C@H](COP(=O)([O-])OP(=O)([O-])OC[C@H]3O[C@@H](N4C=NC5=C4N=CN=C5N)[C@H](O)[C@@H]3O)[C@@H](O)[C@H]2O)C=CC1.[H+]
Status: preliminary, chemically balanced.
Gene Ontology function: GO:0016509 long-chain (3S)-3-hydroxyacyl-CoA dehydrogenase (NAD+) activity
Comment: Inferred from experimental evidence in parent RHEA:52656.
Specific form of: a long-chain (3S)-3-hydroxy fatty acyl-CoA + NAD(+) = a long-chain 3-oxo-fatty acyl-CoA + NADH + H(+) (RHEA:52656)

Enzymes curated in Swiss-Prot (4 proteins, 4 organisms):
- Homo sapiens (Human): HADHA, Trifunctional enzyme subunit alpha, mitochondrial (P40939; physiological direction left-to-right; curator inference; PMID:1550553, PMID:38372965, PMID:8163672, PMID:8651282)
- Mus musculus (Mouse): Hadha, Trifunctional enzyme subunit alpha, mitochondrial (Q8BMS1; physiological direction left-to-right; by similarity)
- Rattus norvegicus (Rat): Hadha, Trifunctional enzyme subunit alpha, mitochondrial (Q64428; physiological direction left-to-right; by similarity)
- Sus scrofa (Pig): HADHA, Trifunctional enzyme subunit alpha, mitochondrial (Q29554; physiological direction left-to-right; by similarity)

Literature: PMID:26474213
